(Z)-2-aminoethene-1-SO-thioperoxol + O2 = (Z)-2-aminoethene-1-sulfonate + H(+)
Rhea reaction RHEA:82019

Participants:
- (Z)-2-aminoethene-1-SO-thioperoxol: CHEBI:231967; formula C2H5NOS, charge 0; SMILES N/C=C\SO
- O2 [dioxygen]: CHEBI:15379; formula O2, charge 0; SMILES O=O
- (Z)-2-aminoethene-1-sulfonate: CHEBI:231959; formula C2H4NO3S, charge -1; SMILES N/C=C\S(=O)(=O)[O-]
- H(+) [hydron]: CHEBI:15378; formula H, charge 1; SMILES [H+]
Reaction SMILES (left to right): N/C=C\SO.O=O>>N/C=C\S(=O)(=O)[O-].[H+]
Status: approved, chemically balanced.
Cross-references: MetaCyc RXN-24591; KEGG R13406
Comment: RHEA:82019 part of RHEA:81871

Enzymes curated in Swiss-Prot (1 proteins, 1 organisms):
- Streptomyces sp: sbzM, 2-oxoethane-1-sulfonamide synthase (P0DY49; physiological direction left-to-right; experimental; PMID:30643149)

Literature: PMID:30643149
